# Holothurin
KEGG compound C17025

## Properties
  Formula: C50H82O26S
  Exact mass: 1130.4815
  Mol weight: 1131.2355

## Cross-references
  CAS: 11029-72-4
  PubChem: 96023506
  ChEBI: 80869
